Disease: RIDDLE syndrome
KEGG disease H00962
Category: Immune system disease

RIDDLE (radiosensitivity, immunodeficiency, dysmorphic features, and learning difficulties) syndrome is an immunodeficiency disorder that primarily manifests as an immunoglobulin deficiency. The underlying genetic cause of this syndrome is defective RNF168 that functions to recruit DNA double-strand break (DSB) repair proteins, such as 53BP1 and BRCA1, to sites of DNA damage. As with patients with other DSB repair disorders, the RIDDLE patients also present with nonimmunological characteristics including short stature and motor control problems.

[Genes]
RNF168 (ring finger protein 168)

[Networks]
Double-strand break repair (nt06506)

[Classification]
Human diseases in ICD-11 classification > 04 Diseases of the immune system > Primary immunodeficiencies > 4A01  Primary immunodeficiencies due to disorders of adaptive immunity
Pathway-based classification of diseases > Replication, repair and transcription > nt06506  Double-strand break repair

[Comment]
Disorder of DNA repair system

[Cross-references]
ICD-11: 4A01.31
MeSH: C567453
OMIM: 611943

[References]
Blundred RM and Stewart GS. DNA double-strand break repair, immunodeficiency and the RIDDLE syndrome. Expert Rev Clin Immunol 7:169-85 (2011) doi:10.1586/eci.10.93
Stewart GS. Solving the RIDDLE of 53BP1 recruitment to sites of damage. Cell Cycle 8:1532-8 (2009) doi:10.4161/cc.8.10.8351
Stewart GS et al. The RIDDLE syndrome protein mediates a ubiquitin-dependent signaling cascade at sites of DNA damage. Cell 136:420-34 (2009) doi:10.1016/j.cell.2008.12.042
Stewart GS et al. RIDDLE immunodeficiency syndrome is linked to defects in 53BP1-mediated DNA damage signaling. Proc Natl Acad Sci U S A 104:16910-5 (2007) doi:10.1073/pnas.0708408104
